Metabolic pathways (part 17 of 40)
KEGG reference pathway map01100

Menaquinone biosynthesis, modified futalosine pathway (module M00931):
Step 1: Chorismate <=> 3-[(1-Carboxyvinyl)oxy]benzoate. Reaction R10666 (mqnA), as in step 1 of module M00930.
Step 2: 3-[(1-Carboxyvinyl)oxy]benzoate <=> 6-Amino-6-deoxyfutalosine. Reaction R10667 (mqnE), as in step 2 of module M00930.
Step 3: 6-Amino-6-deoxyfutalosine <=> Dehypoxanthine futalosine. Reaction R10668: 6-Amino-6-deoxyfutalosine + H2O <=> Dehypoxanthine futalosine + Adenine [EC 3.2.2.30]. Catalysed by adenosylhomocysteine/aminodeoxyfutalosine nucleosidase (K18284).
Step 4: Dehypoxanthine futalosine <=> Cyclic dehypoxanthine futalosine. Reaction R08588 (mqnC), as in step 5 of module M00930.
Step 5: Cyclic dehypoxanthine futalosine <=> 1,4-Dihydroxy-6-naphthoate. Reaction R08589 (mqnD), as in step 6 of module M00930.

Pyrimidine degradation, uracil => 3-hydroxypropanoate (module M00939):
Step 1: Uracil <=> (Z)-3-Ureidoacrylate peracid. Reaction R09936: Uracil + Reduced FMN + Oxygen <=> (Z)-3-Ureidoacrylate peracid + FMN [EC 1.14.99.46]. Catalysed by pyrimidine oxygenase (rutA, K09018); flavin reductase (rutF, K09024).
Step 2: (Z)-3-Ureidoacrylate peracid <=> (Z)-3-Peroxyaminoacrylate. Reaction R09947: (Z)-3-Ureidoacrylate peracid + H2O <=> (Z)-3-Peroxyaminoacrylate + Carbamate [EC 3.5.1.110]. Catalysed by ureidoacrylate peracid hydrolase (rutB, K09020).
Step 3: Reaction R09982: (Z)-3-Peroxyaminoacrylate <=> Aminoacrylate. Catalysed by aminoacrylate peracid reductase (rutC, K09021).
Step 4: Aminoacrylate <=> 3-Oxopropanoate. Reaction R09983: Aminoacrylate + H2O <=> 3-Oxopropanoate + Ammonia [EC 3.5.1.-]. Catalysed by aminoacrylate hydrolase (rutD, K09023).
Step 5: 3-Oxopropanoate <=> 3-Hydroxypropanoate. Reaction R09289 (rutE, mcr, 3-hydroxypropionate dehydrogenase (NADP+), ydfG, malonic semialdehyde reductase), as in step 3 of module M00376.

Betaine degradation, bacteria, betaine => pyruvate (module M00975):
Step 1: Betaine <=> N,N-Dimethylglycine. Reaction R13016: Betaine + NADH + H+ + Oxygen <=> N,N-Dimethylglycine + NAD+ + Formaldehyde + H2O [EC 1.14.13.251]. Catalysed by glycine betaine monooxygenase A (gbcA, bmoA, K00479); glycine betaine monooxygenase B (gbcB, bmoB, K21832).
Step 2: N,N-Dimethylglycine <=> Sarcosine. Reaction R01564: N,N-Dimethylglycine + Tetrahydrofolate + Oxygen <=> Sarcosine + 5,10-Methylenetetrahydrofolate + Hydrogen peroxide [EC 1.5.3.10]. Catalysed by dimethylglycine oxidase (dmg, K00309). Alternatively: Reaction R01565: N,N-Dimethylglycine + Tetrahydrofolate + Electron-transferring flavoprotein <=> Sarcosine + 5,10-Methylenetetrahydrofolate + Reduced electron-transferring flavoprotein [EC 1.5.8.4]. Catalysed by dimethylglycine dehydrogenase (DMGDH, K00315). Alternatively: Reaction R13028: N,N-Dimethylglycine + 2 Oxidized ferredoxin + H2O <=> Sarcosine + Formaldehyde + 2 Reduced ferredoxin + 2 H+ [EC 1.5.7.3]. Catalysed by N,N-dimethylglycine/sarcosine dehydrogenase (dgcA, ddhC, K21833); N,N-dimethylglycine/sarcosine dehydrogenase ferredoxin subunit (dgcB, K21834); N,N-dimethylglycine/sarcosine catabolism electron transfer flavoprotein subunit alpha (etfA, K25960); N,N-dimethylglycine/sarcosine catabolism electron transfer flavoprotein subunit beta (etfB, K25961).
Step 3: Sarcosine <=> Glycine. Reaction R00610: Sarcosine + H2O + Oxygen <=> Glycine + Formaldehyde + Hydrogen peroxide [EC 1.5.3.1]. Catalysed by sarcosine oxidase (K00301); sarcosine oxidase, subunit alpha (soxA, K00302); sarcosine oxidase, subunit beta (soxB, K00303); sarcosine oxidase, subunit delta (soxD, K00304); sarcosine oxidase, subunit gamma (soxG, K00305); sarcosine oxidase / L-pipecolate oxidase (PIPOX, K00306). Alternatively: Reaction R12967: Sarcosine + Tetrahydrofolate + Oxygen <=> Glycine + 5,10-Methylenetetrahydrofolate + Hydrogen peroxide [EC 1.5.3.24]. Catalysed by sarcosine oxidase, subunit alpha (soxA, K00302); sarcosine oxidase, subunit beta (soxB, K00303); sarcosine oxidase, subunit delta (soxD, K00304); sarcosine oxidase, subunit gamma (soxG, K00305). Alternatively: Reaction R13029: Sarcosine + 2 Oxidized ferredoxin + H2O <=> Glycine + Formaldehyde + 2 Reduced ferredoxin + 2 H+ [EC 1.5.7.3]. Catalysed by N,N-dimethylglycine/sarcosine dehydrogenase (dgcA, ddhC, K21833); N,N-dimethylglycine/sarcosine dehydrogenase ferredoxin subunit (dgcB, K21834); N,N-dimethylglycine/sarcosine catabolism electron transfer flavoprotein subunit alpha (etfA, K25960); N,N-dimethylglycine/sarcosine catabolism electron transfer flavoprotein subunit beta (etfB, K25961).
Step 4: Glycine <=> L-Serine. Reaction R00945 (glyA), as in step 1 of module M00346.
Step 5: L-Serine <=> Pyruvate. Reaction R00220: L-Serine <=> Pyruvate + Ammonia [EC 4.3.1.17, 4.3.1.19]. Catalysed by L-serine dehydratase (sdaA, sdaB, K01752); threonine dehydratase (ilvA, tdcB, K01754); L-serine/L-threonine ammonia-lyase (SDS, SDH, K17989).

Fumiquinazoline biosynthesis, tryptophan + alanine + anthranilate => fumiquinazoline (module M00901):
Step 1: L-Tryptophan + Anthranilate + L-Alanine <=> Fumiquinazoline F. Reaction R12417: Anthranilate + L-Tryptophan + L-Alanine + 3 ATP <=> Fumiquinazoline F + 3 AMP + 3 Diphosphate + H2O [EC 6.3.2.-]. Catalysed by fumiquinazoline F synthetase (FMQA, K23665).
Step 2: Fumiquinazoline F <=> Fumiquinazoline F-indoline-2',3'-diol. Reaction R12418: Fumiquinazoline F + 3 [Reduced NADPH---hemoprotein reductase] + 2 Oxygen <=> Fumiquinazoline F-indoline-2',3'-diol + 3 [Oxidized NADPH---hemoprotein reductase] + 2 H2O [EC 1.14.14.-]. Catalysed by fumiquinazoline F monooxygenase (FMQB, K23666).
Step 3: Fumiquinazoline F-indoline-2',3'-diol <=> Fumiquinazoline A. Reaction R12419: Fumiquinazoline F-indoline-2',3'-diol + L-Alanine + ATP <=> Fumiquinazoline A + AMP + Diphosphate + H2O [EC 6.3.2.-]. Catalysed by fumiquinazoline A synthase (FMQC, K23667).
Step 4: Fumiquinazoline A <=> Fumiquinazoline C. Reaction R12420: Fumiquinazoline A + Oxygen <=> Fumiquinazoline C + Hydrogen peroxide [EC 1.5.3.-]. Catalysed by fumiquinazoline A oxidase (FMQD, K23668).
Step 5: Reaction R12421: Fumiquinazoline C <=> Fumiquinazoline D. Non-enzymatic.

Dapdiamides biosynthesis, L-2,3-diaminopropanoate => dapdiamide A/B/C (module M00904):
Step 1: L-2,3-Diaminopropanoate <=> N3-Fumaroyl-L-2,3-diaminopropanoate. Reaction R10940: ATP + Fumarate + L-2,3-Diaminopropanoate <=> AMP + Diphosphate + N3-Fumaroyl-L-2,3-diaminopropanoate [EC 6.3.2.46]. Catalysed by fumarate---(S)-2,3-diaminopropanoate ligase (ddaG, K22113).
Step 2: N3-Fumaroyl-L-2,3-diaminopropanoate <=> 3-{[(2E)-4-Amino-4-oxobut-2-enoyl]amino}-L-alanine. Reaction R12352: N3-Fumaroyl-L-2,3-diaminopropanoate + L-Glutamine + ATP + H2O <=> 3-{[(2E)-4-Amino-4-oxobut-2-enoyl]amino}-L-alanine + L-Glutamate + AMP + Diphosphate [EC 6.3.5.-]. Catalysed by N-3-fumaroyl-(S)-2,3-diaminopropanoate amidotransferase (ddaH, K01957).
Step 3: 3-{[(2E)-4-Amino-4-oxobut-2-enoyl]amino}-L-alanine => Dapdiamide A. Reaction R10942: ATP + 3-{[(2E)-4-Amino-4-oxobut-2-enoyl]amino}-L-alanine + L-Valine <=> ADP + Orthophosphate + Dapdiamide A [EC 6.3.2.47]. Catalysed by dapdiamide synthase (ddaF, K22114).
Step 4: From the product of step 2: 3-{[(2E)-4-Amino-4-oxobut-2-enoyl]amino}-L-alanine => Dapdiamide B. Reaction R10943: ATP + 3-{[(2E)-4-Amino-4-oxobut-2-enoyl]amino}-L-alanine + L-Isoleucine <=> ADP + Orthophosphate + Dapdiamide B [EC 6.3.2.47]. Catalysed by dapdiamide synthase (ddaF, K22114).
Step 5: From the product of step 2: 3-{[(2E)-4-Amino-4-oxobut-2-enoyl]amino}-L-alanine => Dapdiamide C. Reaction R10944: ATP + 3-{[(2E)-4-Amino-4-oxobut-2-enoyl]amino}-L-alanine + L-Leucine <=> ADP + Orthophosphate + Dapdiamide C [EC 6.3.2.47]. Catalysed by dapdiamide synthase (ddaF, K22114).

Reticuline biosynthesis, dopamine + 4HPAA => (S)-reticuline (module M00943):
Step 1: 4-Hydroxyphenylacetaldehyde + Dopamine <=> (S)-Norcoclaurine. Reaction R04305: 4-Hydroxyphenylacetaldehyde + Dopamine <=> (S)-Norcoclaurine + H2O [EC 3.5.99.14]. Catalysed by (S)-norcoclaurine synthase (NCS, K13382).
Step 2: (S)-Norcoclaurine <=> (S)-Coclaurine. Reaction R05123: S-Adenosyl-L-methionine + (S)-Norcoclaurine <=> S-Adenosyl-L-homocysteine + (S)-Coclaurine [EC 2.1.1.128]. Catalysed by (RS)-norcoclaurine 6-O-methyltransferase (K13383).
Step 3: (S)-Coclaurine <=> (S)-N-Methylcoclaurine. Reaction R04692: S-Adenosyl-L-methionine + (S)-Coclaurine <=> S-Adenosyl-L-homocysteine + (S)-N-Methylcoclaurine + H+ [EC 2.1.1.115, 2.1.1.140]. Catalysed by (RS)-1-benzyl-1,2,3,4-tetrahydroisoquinoline N-methyltransferase (CNMT, K13384).
Step 4: (S)-N-Methylcoclaurine <=> 3'-Hydroxy-N-methyl-(S)-coclaurine. Reaction R05732: (S)-N-Methylcoclaurine + [Reduced NADPH---hemoprotein reductase] + Oxygen <=> 3'-Hydroxy-N-methyl-(S)-coclaurine + [Oxidized NADPH---hemoprotein reductase] + H2O [EC 1.14.14.102]. Catalysed by N-methylcoclaurine 3'-monooxygenase (CYP80B1, K13385).
Step 5: 3'-Hydroxy-N-methyl-(S)-coclaurine <=> (S)-Reticuline. Reaction R03832: S-Adenosyl-L-methionine + 3'-Hydroxy-N-methyl-(S)-coclaurine <=> S-Adenosyl-L-homocysteine + (S)-Reticuline + H+ [EC 2.1.1.116]. Catalysed by 3'-hydroxy-N-methyl-(S)-coclaurine 4'-O-methyltransferase (K13386).

Pantothenate biosynthesis, 2-oxoisovalerate/spermine => pantothenate (module M00913):
Step 1: 3-Methyl-2-oxobutanoic acid <=> 2-Dehydropantoate. Reaction R01226 (panB), as in step 1 of module M00914.
Step 2: 2-Dehydropantoate <=> (R)-Pantoate. Reaction R02472 (panE, panG), as in step 2 of module M00914.
Step 3: New starting compound: Spermine <=> 3-Aminopropanal. Reaction R09076: Spermine + Oxygen + H2O <=> Spermidine + 3-Aminopropanal + Hydrogen peroxide [EC 1.5.3.16, 1.5.3.17]. Catalysed by spermine oxidase (SMOX, PAO5, K12259); polyamine oxidase (MPAO, PAO1, K13366); polyamine oxidase (FMS1, K13367); polyamine oxidase (PAO4, PAO3, K17839).
Step 4: 3-Aminopropanal <=> beta-Alanine. Reaction R00904: 3-Aminopropanal + NAD+ + H2O <=> beta-Alanine + NADH + H+ [EC 1.2.1.19, 1.2.1.3, 1.2.1.5]. Catalysed by aldehyde dehydrogenase (NAD+) (ALDH, K00128); aldehyde dehydrogenase (NAD(P)+) (ALDH3, K00129); aldehyde dehydrogenase family 9 member A1 (ALDH9A1, K00149); aldehyde dehydrogenase family 7 member A1 (ALDH7A1, K14085).
Step 5: (R)-Pantoate + beta-Alanine <=> Pantothenate. Reaction R02473 (panC, panC-cmk), as in step 5 of module M00119.

Caffeine degradation, caffeine => xanthine (module M00915):
Step 1: Caffeine <=> 1,7-Dimethylxanthine. Reaction R07954: Caffeine + NADH + H+ + Oxygen <=> 1,7-Dimethylxanthine + NAD+ + Formaldehyde + H2O [EC 1.14.13.179]. Catalysed by methylxanthine N3-demethylase (ndmB, K21723). Alternatively: Reaction R07939: Caffeine + NADPH + Oxygen + H+ <=> 1,7-Dimethylxanthine + NADP+ + Formaldehyde + H2O [EC 1.14.13.179, 1.14.14.1]. Catalysed by cytochrome P450 family 1 subfamily A2 (CYP1A2, K07409); methylxanthine N3-demethylase (ndmB, K21723).
Step 2: 1,7-Dimethylxanthine <=> 7-Methylxanthine. Reaction R07957: 1,7-Dimethylxanthine + NADH + H+ + Oxygen <=> 7-Methylxanthine + NAD+ + Formaldehyde + H2O [EC 1.14.13.178]. Catalysed by methylxanthine N1-demethylase (ndmA, K21722). Alternatively: Reaction R07958: 1,7-Dimethylxanthine + NADPH + H+ + Oxygen <=> 7-Methylxanthine + NADP+ + Formaldehyde + H2O [EC 1.14.13.178]. Catalysed by methylxanthine N1-demethylase (ndmA, K21722).
Step 3: From the substrate of step 1: Caffeine <=> Theobromine. Reaction R07955: Caffeine + NADH + H+ + Oxygen <=> Theobromine + NAD+ + Formaldehyde + H2O [EC 1.14.13.178]. Catalysed by methylxanthine N1-demethylase (ndmA, K21722). Alternatively: Reaction R07956: Caffeine + NADPH + H+ + Oxygen <=> Theobromine + NADP+ + Formaldehyde + H2O [EC 1.14.13.178]. Catalysed by methylxanthine N1-demethylase (ndmA, K21722).
Step 4: Theobromine <=> 7-Methylxanthine. Reaction R07961: Theobromine + NADH + H+ + Oxygen <=> 7-Methylxanthine + NAD+ + Formaldehyde + H2O [EC 1.14.13.179]. Catalysed by methylxanthine N3-demethylase (ndmB, K21723). Alternatively: Reaction R07962: Theobromine + NADPH + H+ + Oxygen <=> 7-Methylxanthine + NADP+ + Formaldehyde + H2O [EC 1.14.13.179]. Catalysed by methylxanthine N3-demethylase (ndmB, K21723).
Step 5: 7-Methylxanthine <=> Xanthine. Reaction R07965: 7-Methylxanthine + NADH + H+ + Oxygen <=> Xanthine + NAD+ + Formaldehyde + H2O [EC 1.14.13.128]. Catalysed by 7-methylxanthine demethylase (ndmC, K21724). Alternatively: Reaction R07966: 7-Methylxanthine + NADPH + H+ + Oxygen <=> Xanthine + NADP+ + Formaldehyde + H2O [EC 1.14.13.128]. Catalysed by 7-methylxanthine demethylase (ndmC, K21724).

Cremeomycin biosynthesis, aspartate/3,4-AHBA => cremeomycin (module M00951):
Step 1: L-Aspartate <=> (2S)-2-Nitrobutanedioate. Reaction R12907: L-Aspartate + 3 NADPH + 3 H+ + 3 Oxygen <=> (2S)-2-Nitrobutanedioate + 3 NADP+ + 4 H2O [EC 1.14.13.248]. Catalysed by L-aspartate N-monooxygenase (nitrosuccinate-forming) (creE, K25562).
Step 2: (2S)-2-Nitrobutanedioate <=> Nitrite. Reaction R12947: (2S)-2-Nitrobutanedioate <=> Fumarate + Nitrite [EC 4.3.99.5]. Catalysed by nitrosuccinate lyase (creD, K25597).
Step 3: New starting compound: 3-Amino-4-hydroxybenzoate <=> 3-Amino-2,4-dihydroxybenzoate. Reaction R12912: 3-Amino-4-hydroxybenzoate + NADPH + H+ + Oxygen <=> 3-Amino-2,4-dihydroxybenzoate + NADP+ + H2O [EC 1.14.13.249]. Catalysed by 3-amino-4-hydroxybenzoate 2-monooxygenase (creL, ptmB3, K25563).
Step 4: 3-Amino-2,4-dihydroxybenzoate <=> 3-Amino-2-hydroxy-4-methoxybenzoate. Reaction R12928: S-Adenosyl-L-methionine + 3-Amino-2,4-dihydroxybenzoate <=> S-Adenosyl-L-homocysteine + 3-Amino-2-hydroxy-4-methoxybenzoate [EC 2.1.1.380]. Catalysed by 3-amino-4-hydroxybenzoate 4-O-methyltransferase (creN, K25594).
Step 5: Nitrite + 3-Amino-2-hydroxy-4-methoxybenzoate <=> Cremeomycin. Reaction R12943: ATP + 3-Amino-2-hydroxy-4-methoxybenzoate + Nitrite <=> AMP + Diphosphate + Cremeomycin + H2O [EC 6.7.1.1]. Catalysed by 3-amino-2-hydroxy-4-methoxybenzoate diazotase (creM, K25598).

Biotin biosynthesis, BioU pathway, pimeloyl-ACP/CoA => biotin (module M00950):
Step 1: Pimeloyl-[acyl-carrier protein] <=> 8-Amino-7-oxononanoate. Reaction R10124 (bioF), as in step 1 of module M00123.
Step 2: New starting compound: Pimeloyl-CoA <=> 8-Amino-7-oxononanoate. Reaction R03210 (bioF), as in step 2 of module M00123.
Step 3: 8-Amino-7-oxononanoate <=> 8-Amino-7-(carboxyamino)nonanoate. Reaction R12935: 8-Amino-7-oxononanoate + Protein lysine + CO2 <=> 8-Amino-7-(carboxyamino)nonanoate + [Protein]-(S)-2-amino-6-oxohexanoate [EC 2.6.1.121]. Catalysed by 8-amino-7-oxononanoate carboxylating dehydrogenase (bioU, K25570).
Step 4: 8-Amino-7-(carboxyamino)nonanoate <=> Dethiobiotin. Reaction R12934: 8-Amino-7-(carboxyamino)nonanoate + ATP <=> Dethiobiotin + ADP + Orthophosphate [EC 6.3.3.3]. Catalysed by dethiobiotin synthetase (bioD, K01935); bifunctional dethiobiotin synthetase / spermidine---8-amino-7-oxononanoate transaminase (BIO3-BIO1, K19562).
Step 5: Dethiobiotin <=> Biotin. Reaction R01078 (bioB), as in step 5 of module M00123.

Pterocarpan biosynthesis, daidzein => medicarpin (module M00942):
Step 1: Daidzein <=> Formononetin. Reaction R06564: Daidzein + S-Adenosyl-L-methionine <=> Formononetin + S-Adenosyl-L-homocysteine [EC 2.1.1.46, 2.1.1.212]. Catalysed by 2,7,4'-trihydroxyisoflavanone 4'-O-methyltransferase / isoflavone 4'-O-methyltransferase (HI4OMT, K13259).
Step 2: Formononetin <=> 2'-Hydroxyformononetin. Reaction R06560: Formononetin + [Reduced NADPH---hemoprotein reductase] + Oxygen <=> 2'-Hydroxyformononetin + [Oxidized NADPH---hemoprotein reductase] + H2O [EC 1.14.14.89, 1.14.14.90]. Catalysed by isoflavone/4'-methoxyisoflavone 2'-hydroxylase (CYP81E, K13260).
Step 3: 2'-Hydroxyformononetin <=> (-)-Vestitone. Reaction R06562: 2'-Hydroxyformononetin + NADPH + H+ <=> (-)-Vestitone + NADP+ [EC 1.3.1.45]. Catalysed by 2'-hydroxyisoflavone reductase (IFR, K05281).
Step 4: (-)-Vestitone <=> 7,2'-Dihydroxy-4'-methoxy-isoflavanol. Reaction R07737: (-)-Vestitone + NADPH + H+ <=> 7,2'-Dihydroxy-4'-methoxy-isoflavanol + NADP+ [EC 1.1.1.348]. Catalysed by vestitone reductase (VR, K13265).
Step 5: 7,2'-Dihydroxy-4'-methoxy-isoflavanol <=> Medicarpin. Reaction R07738: 7,2'-Dihydroxy-4'-methoxy-isoflavanol <=> Medicarpin + H2O [EC 4.2.1.139]. Catalysed by pterocarpan synthase (PTS, K25075).

dTDP-D-Fuc3NAc biosynthesis, Glc-1P => dTDP-D-Fuc3NAc (module M01023):
Step 1: D-Glucose 1-phosphate <=> dTDP-glucose. Reaction R02328: dTTP + D-Glucose 1-phosphate <=> Diphosphate + dTDP-glucose [EC 2.7.7.24]. Catalysed by glucose-1-phosphate thymidylyltransferase (rfbA, rmlA, K00973); UDP-N-acetylglucosamine diphosphorylase / glucose-1-phosphate thymidylyltransferase / UDP-N-acetylgalactosamine diphosphorylase / glucosamine-1-phosphate N-acetyltransferase / galactosamine-1-phosphate N-acetyltransferase (K23144).
Step 2: dTDP-glucose <=> dTDP-4-oxo-6-deoxy-D-glucose. Reaction R06513: dTDP-glucose <=> dTDP-4-oxo-6-deoxy-D-glucose + H2O [EC 4.2.1.46]. Catalysed by dTDP-glucose 4,6-dehydratase (rfbB, rmlB, K01710).
Step 3: Reaction R09904: dTDP-4-oxo-6-deoxy-D-glucose <=> dTDP-3-dehydro-6-deoxy-alpha-D-galactopyranose [EC 5.3.2.3]. Catalysed by TDP-4-oxo-6-deoxy-alpha-D-glucose-3,4-oxoisomerase (fdtA, K20679).
Step 4: dTDP-3-dehydro-6-deoxy-alpha-D-galactopyranose <=> dTDP-3-amino-3,6-dideoxy-alpha-D-galactopyranose. Reaction R09824: dTDP-3-amino-3,6-dideoxy-alpha-D-galactopyranose + 2-Oxoglutarate <=> dTDP-3-dehydro-6-deoxy-alpha-D-galactopyranose + L-Glutamate [EC 2.6.1.90]. Catalysed by dTDP-3-amino-3,6-dideoxy-alpha-D-galactopyranose transaminase (fdtB, K20680).
Step 5: dTDP-3-amino-3,6-dideoxy-alpha-D-galactopyranose <=> dTDP-3-acetamido-3,6-dideoxy-alpha-D-galactopyranose. Reaction R09873: Acetyl-CoA + dTDP-3-amino-3,6-dideoxy-alpha-D-galactopyranose <=> CoA + dTDP-3-acetamido-3,6-dideoxy-alpha-D-galactopyranose [EC 2.3.1.197]. Catalysed by dTDP-3-amino-3,6-dideoxy-alpha-D-galactopyranose 3-N-acetyltransferase (fdtC, K20681).

CDP-Tyv biosynthesis, Glc-1P => CDP-Par => CDP-Tyv (module M01029):
Step 1: D-Glucose 1-phosphate <=> CDP-glucose. Reaction R00956: CTP + D-Glucose 1-phosphate <=> Diphosphate + CDP-glucose [EC 2.7.7.33]. Catalysed by glucose-1-phosphate cytidylyltransferase (rfbF, K00978).
Step 2: CDP-glucose <=> CDP-4-dehydro-6-deoxy-D-glucose. Reaction R02426: CDP-glucose <=> CDP-4-dehydro-6-deoxy-D-glucose + H2O [EC 4.2.1.45]. Catalysed by CDP-glucose 4,6-dehydratase (rfbG, K01709).
Step 3: CDP-4-dehydro-6-deoxy-D-glucose <=> CDP-4-dehydro-3,6-dideoxy-D-glucose. Reaction R03391: CDP-4-dehydro-3,6-dideoxy-D-glucose + NAD+ + H2O <=> CDP-4-dehydro-6-deoxy-D-glucose + NADH + H+ [EC 1.17.1.1]. Catalysed by CDP-4-dehydro-6-deoxyglucose reductase, E3 (ascD, ddhD, K00523); CDP-4-dehydro-6-deoxyglucose reductase, E1 (ascC, ddhC, K12452). Alternatively: Reaction R03392: CDP-4-dehydro-3,6-dideoxy-D-glucose + NADP+ + H2O <=> CDP-4-dehydro-6-deoxy-D-glucose + NADPH + H+ [EC 1.17.1.1]. Catalysed by CDP-4-dehydro-6-deoxyglucose reductase, E3 (ascD, ddhD, K00523); CDP-4-dehydro-6-deoxyglucose reductase, E1 (ascC, ddhC, K12452).
Step 4: CDP-4-dehydro-3,6-dideoxy-D-glucose <=> CDP-3,6-dideoxy-D-glucose. Reaction R04265: CDP-3,6-dideoxy-D-glucose + NADP+ <=> CDP-4-dehydro-3,6-dideoxy-D-glucose + NADPH + H+ [EC 1.1.1.342]. Catalysed by CDP-paratose synthetase (rfbS, K12453).
Step 5: Reaction R04266: CDP-3,6-dideoxy-D-glucose <=> CDP-3,6-dideoxy-D-mannose [EC 5.1.3.10]. Catalysed by CDP-paratose 2-epimerase (rfbE, K12454).

CDP-Asc biosynthesis, Glc-1P => CDP-Asc (module M01031):
Step 1: D-Glucose 1-phosphate <=> CDP-glucose. Reaction R00956 (rfbF), as in step 1 of module M01029.
Step 2: CDP-glucose <=> CDP-4-dehydro-6-deoxy-D-glucose. Reaction R02426 (rfbG), as in step 2 of module M01029.
Step 3: CDP-4-dehydro-6-deoxy-D-glucose <=> CDP-4-dehydro-3,6-dideoxy-D-glucose. Reaction R03391 (ascD, ascC), as in step 3 of module M01029. Alternatively: Reaction R03392 (ascD, ascC), as in step 3 of module M01029.
Step 4: Reaction R08708: CDP-4-dehydro-3,6-dideoxy-D-glucose <=> CDP-4-dehydro-3,6-dideoxy-D-glucose epimer [EC 5.1.3.-]. Catalysed by CDP-3, 6-dideoxy-D-glycero-D-glycero-4-hexulose-5-epimerase (ascE, K15857).
Step 5: CDP-4-dehydro-3,6-dideoxy-D-glucose epimer <=> CDP-ascarylose. Reaction R08709: CDP-4-dehydro-3,6-dideoxy-D-glucose epimer + NADH + H+ <=> CDP-ascarylose + NAD+ [EC 1.1.1.-]. Catalysed by CDP-3, 6-dideoxy-D-glycero-L-glycero-4-hexulose-4-reductase (ascF, K15858). Alternatively: Reaction R08710: CDP-4-dehydro-3,6-dideoxy-D-glucose epimer + NADPH + H+ <=> CDP-ascarylose + NADP+ [EC 1.1.1.-]. Catalysed by CDP-3, 6-dideoxy-D-glycero-L-glycero-4-hexulose-4-reductase (ascF, K15858).

Ergothioneine biosynthesis, bacteria, histidine => ergothioneine (module M01062):
Step 1: L-Glutamate + L-Cysteine <=> gamma-L-Glutamyl-L-cysteine. Reaction R00894: ATP + L-Glutamate + L-Cysteine <=> ADP + Orthophosphate + gamma-L-Glutamyl-L-cysteine [EC 6.3.2.2]. Catalysed by glutamate---cysteine ligase (gshA, egtA, K01919); glutamate---cysteine ligase / carboxylate-amine ligase (gshA, ybdK, K06048); glutamate---cysteine ligase catalytic subunit (GCLC, K11204); glutamate---cysteine ligase regulatory subunit (GCLM, K11205); glutamate---cysteine ligase / glutathione synthase (gshAB, K28983).
Step 2: New starting compound: L-Histidine <=> Hercynine. Reaction R01169: L-Histidine + 3 S-Adenosyl-L-methionine + H+ <=> Hercynine + 3 S-Adenosyl-L-homocysteine [EC 2.1.1.44]. Catalysed by L-histidine Nalpha-methyltransferase (egtD, K18911); L-histidine Nalpha-methyltransferase / hercynylcysteine S-oxide synthase (EGT1, K20246).
Step 3: gamma-L-Glutamyl-L-cysteine + Hercynine <=> gamma-L-Glutamyl-S-(hercyn-2-yl)-L-cysteine S-oxide. Reaction R11013: Hercynine + gamma-L-Glutamyl-L-cysteine + Oxygen <=> gamma-L-Glutamyl-S-(hercyn-2-yl)-L-cysteine S-oxide + H2O [EC 1.14.99.50]. Catalysed by gamma-glutamyl hercynylcysteine S-oxide synthase (egtB, K18912).
Step 4: gamma-L-Glutamyl-S-(hercyn-2-yl)-L-cysteine S-oxide <=> S-(Hercyn-2-yl)-L-cysteine S-oxide. Reaction R11021: gamma-L-Glutamyl-S-(hercyn-2-yl)-L-cysteine S-oxide + H2O <=> S-(Hercyn-2-yl)-L-cysteine S-oxide + L-Glutamate [EC 3.5.1.118]. Catalysed by gamma-glutamyl hercynylcysteine S-oxide hydrolase (egtC, K07008).
Step 5: S-(Hercyn-2-yl)-L-cysteine S-oxide <=> Ergothioneine. Reaction R11023: S-(Hercyn-2-yl)-L-cysteine S-oxide + Reduced acceptor <=> Ergothioneine + Pyruvate + Ammonia + Acceptor [EC 4.4.1.36]. Catalysed by hercynylcysteine S-oxide lyase (egtE, K18913); hercynylcysteine S-oxide lyase (EGT2, K20247).

UDP-ManNAc3NAcA biosynthesis, UDP-GlcNAc => UDP-ManNAc3NAcA (module M01035):
Step 1: UDP-N-acetyl-alpha-D-glucosamine <=> UDP-N-acetyl-2-amino-2-deoxy-D-glucuronate. Reaction R00421: UDP-N-acetyl-alpha-D-glucosamine + 2 NAD+ + H2O <=> UDP-N-acetyl-2-amino-2-deoxy-D-glucuronate + 2 NADH + 2 H+ [EC 1.1.1.136]. Catalysed by UDP-N-acetyl-D-glucosamine/UDP-N-acetyl-D-galactosamine dehydrogenase (wbpO, K02474); UDP-N-acetyl-D-glucosamine dehydrogenase (wbpA, K13015); UDP-N-acetylglucosamine 6-dehydrogenase (tviB, vipA, K22926).
Step 2: UDP-N-acetyl-2-amino-2-deoxy-D-glucuronate <=> UDP-2-acetamido-2-deoxy-alpha-D-ribo-hex-3-uluronate. Reaction R10140: UDP-N-acetyl-2-amino-2-deoxy-D-glucuronate + NAD+ <=> UDP-2-acetamido-2-deoxy-alpha-D-ribo-hex-3-uluronate + NADH + H+ [EC 1.1.1.335]. Catalysed by UDP-N-acetyl-2-amino-2-deoxyglucuronate dehydrogenase (wbpB, K13016); UDP-N-acetyl-2-amino-2-deoxyglucuronate dehydrogenase (wlbA, bplA, K13020).
Step 3: UDP-2-acetamido-2-deoxy-alpha-D-ribo-hex-3-uluronate <=> UDP-2-acetamido-3-amino-2,3-dideoxy-alpha-D-glucuronate. Reaction R10141: UDP-2-acetamido-2-deoxy-alpha-D-ribo-hex-3-uluronate + L-Glutamate <=> UDP-2-acetamido-3-amino-2,3-dideoxy-alpha-D-glucuronate + 2-Oxoglutarate [EC 2.6.1.98]. Catalysed by UDP-2-acetamido-2-deoxy-ribo-hexuluronate aminotransferase (wbpE, wlbC, K13017).
Step 4: UDP-2-acetamido-3-amino-2,3-dideoxy-alpha-D-glucuronate <=> UDP-2,3-diacetamido-2,3-dideoxy-alpha-D-glucuronate. Reaction R10100: Acetyl-CoA + UDP-2-acetamido-3-amino-2,3-dideoxy-alpha-D-glucuronate <=> CoA + UDP-2,3-diacetamido-2,3-dideoxy-alpha-D-glucuronate [EC 2.3.1.201]. Catalysed by UDP-2-acetamido-3-amino-2,3-dideoxy-glucuronate N-acetyltransferase (wbpD, wlbB, K13018).
Step 5: Reaction R09600: UDP-2,3-diacetamido-2,3-dideoxy-alpha-D-glucuronate <=> UDP-2,3-diacetamido-2,3-dideoxy-alpha-D-mannuronate [EC 5.1.3.23]. Catalysed by UDP-GlcNAc3NAcA epimerase (wbpI, wlbD, K13019).

Galactofuranan biosynthesis, decaprenyl phosphate + UDP-GlcNAc (+ dTDP-Rha/UDP-Galf) => GL-5 (module M00888):
Step 1: Decaprenol phosphate + UDP-N-acetyl-D-glucosamine <=> GlcNAc-pyrophosphoryldecaprenol. Reaction R12075: UDP-N-acetyl-D-glucosamine + Decaprenol phosphate <=> UMP + GlcNAc-pyrophosphoryldecaprenol [EC 2.7.8.35]. Catalysed by UDP-GlcNAc:undecaprenyl-phosphate/decaprenyl-phosphate GlcNAc-1-phosphate transferase (wecA, tagO, K02851).
Step 2: GlcNAc-pyrophosphoryldecaprenol + dTDP-L-rhamnose <=> Rhamnosyl-N-acetyl-glucosaminyl-decaprenyl diphosphate. Reaction R12077: dTDP-L-rhamnose + GlcNAc-pyrophosphoryldecaprenol <=> dTDP + Rhamnosyl-N-acetyl-glucosaminyl-decaprenyl diphosphate [EC 2.4.1.289]. Catalysed by N-acetylglucosaminyl-diphospho-decaprenol L-rhamnosyltransferase (wbbL, K16870).
Step 3: Rhamnosyl-N-acetyl-glucosaminyl-decaprenyl diphosphate + UDP-alpha-D-galactofuranose <=> Glycolipid 3. Reaction R12078: UDP-alpha-D-galactofuranose + Rhamnosyl-N-acetyl-glucosaminyl-decaprenyl diphosphate <=> UDP + Glycolipid 3 [EC 2.4.1.287]. Catalysed by rhamnopyranosyl-N-acetylglucosaminyl-diphospho-decaprenol beta-1,3/1,4-galactofuranosyltransferase (glft1, K16649).
Step 4: Glycolipid 3 <=> Glycolipid 4. Reaction R12079: UDP-alpha-D-galactofuranose + Glycolipid 3 <=> UDP + Glycolipid 4 [EC 2.4.1.287]. Catalysed by rhamnopyranosyl-N-acetylglucosaminyl-diphospho-decaprenol beta-1,3/1,4-galactofuranosyltransferase (glft1, K16649).
Step 5: Glycolipid 4 <=> Glycolipid 5. Reaction R12080: UDP-alpha-D-galactofuranose + Glycolipid 4 <=> UDP + Glycolipid 5 [EC 2.4.1.288]. Catalysed by galactofuranosylgalactofuranosylrhamnosyl-N-acetylglucosaminyl-diphospho-decaprenol beta-1,5/1,6-galactofuranosyltransferase (glft2, K16650).

GDP-D-Rha4N biosynthesis, Fru-6P => GDP-D-Rha4N (module M01006):
Step 1: D-Fructose 6-phosphate <=> D-Mannose 6-phosphate. Reaction R00772 (manA, pgi-pmi, algA, pmi), as in step 1 of module M00114.
Step 2: D-Mannose 6-phosphate <=> D-Mannose 1-phosphate. Reaction R01818 (manB, pmm-pgm, mannose-1-phosphate guanylyltransferase / phosphomannomutase, PMM), as in step 2 of module M00114.
Step 3: D-Mannose 1-phosphate <=> GDP-mannose. Reaction R00885 (GMPP, manC, algA, mannose-1-phosphate guanylyltransferase / phosphomannomutase), as in step 3 of module M00114.
Step 4: GDP-mannose <=> GDP-4-dehydro-6-deoxy-D-mannose. Reaction R00888: GDP-mannose <=> GDP-4-dehydro-6-deoxy-D-mannose + H2O [EC 4.2.1.47]. Catalysed by GDPmannose 4,6-dehydratase (gmd, GMDS, K01711).
Step 5: GDP-4-dehydro-6-deoxy-D-mannose <=> GDP-4-amino-4,6-dideoxy-alpha-D-mannose. Reaction R10460: GDP-4-amino-4,6-dideoxy-alpha-D-mannose + 2-Oxoglutarate <=> GDP-4-dehydro-6-deoxy-D-mannose + L-Glutamate [EC 2.6.1.102]. Catalysed by perosamine synthetase (per, rfbE, K13010).

Dimethylsulfoniopropionate (DMSP) degradation, cleavage pathway, DMSP => acrylate => acetyl-CoA (module M00992):
Step 1: Reaction R02574: S,S-Dimethyl-beta-propiothetin <=> Dimethyl sulfide + Acrylic acid [EC 4.4.1.3]. Catalysed by dimethylpropiothetin dethiomethylase (dddL, K16953); dimethylpropiothetin dethiomethylase (dddP, K28067); dimethylpropiothetin dethiomethylase (dddW, K28068); dimethylpropiothetin dethiomethylase (dddY, K28069).
Step 2: Reaction R13454: Acrylic acid <=> Propenoyl-CoA. Catalysed by CoA transferase (acuN, K28070).
Step 3: Reaction R13455: Propenoyl-CoA <=> 3-Hydroxypropanoate. Catalysed by CoA hydratase (acuK, K28071).
Step 4: Reaction R13457: 3-Hydroxypropanoate <=> 3-Oxopropanoate. Catalysed by 3-hydroxypropionate dehydrogenase (dddA, K28060); 3-hydroxypropionate dehydrogenase (dddB, K28061).
Step 5: 3-Oxopropanoate <=> Acetyl-CoA. Reaction R00705 (mmsA), as in step 5 of module M00013. Alternatively: Reaction R00706 (mmsA), as in step 5 of module M00013.

UDP-GalNAc biosynthesis, Fru-6P => UDP-GalNAc (module M01002):
Step 1: D-Fructose 6-phosphate <=> D-Glucosamine 6-phosphate. Reaction R00768 (glmS), as in step 1 of module M00995.
Step 2: Reaction R12220: D-Glucosamine 6-phosphate <=> D-Galactosamine 6-phosphate [EC 5.1.3.42]. Catalysed by D-glucosamine-6-phosphate 4-epimerase (K28125).
Step 3: Reaction R12221: D-Galactosamine 6-phosphate <=> alpha-D-Galactosamine 1-phosphate [EC 5.4.2.13]. Catalysed by phosphogalactosamine/phosphoglucosamine mutase (K28126).
Step 4: alpha-D-Galactosamine 1-phosphate <=> N-Acetyl-alpha-D-galactosamine 1-phosphate. Reaction R12242: Acetyl-CoA + alpha-D-Galactosamine 1-phosphate <=> CoA + N-Acetyl-alpha-D-galactosamine 1-phosphate [EC 2.3.1.276]. Catalysed by UDP-N-acetylglucosamine diphosphorylase / glucose-1-phosphate thymidylyltransferase / UDP-N-acetylgalactosamine diphosphorylase / glucosamine-1-phosphate N-acetyltransferase / galactosamine-1-phosphate N-acetyltransferase (K23144).
Step 5: N-Acetyl-alpha-D-galactosamine 1-phosphate <=> UDP-N-acetyl-D-galactosamine. Reaction R10183: UTP + N-Acetyl-alpha-D-galactosamine 1-phosphate <=> Diphosphate + UDP-N-acetyl-D-galactosamine [EC 2.7.7.83]. Catalysed by UDP-N-acetylglucosamine/UDP-N-acetylgalactosamine diphosphorylase (UAP1, K00972); UDP-N-acetylglucosamine diphosphorylase / glucose-1-phosphate thymidylyltransferase / UDP-N-acetylgalactosamine diphosphorylase / glucosamine-1-phosphate N-acetyltransferase / galactosamine-1-phosphate N-acetyltransferase (K23144).

dTDP-Qui3NAc biosynthesis, Glc-1P => dTDP-Qui3NAc (module M01024):
Step 1: D-Glucose 1-phosphate <=> dTDP-glucose. Reaction R02328 (rfbA, UDP-N-acetylglucosamine diphosphorylase / glucose-1-phosphate thymidylyltransferase / UDP-N-acetylgalactosamine diphosphorylase / glucosamine-1-phosphate N-acetyltransferase / galactosamine-1-phosphate N-acetyltransferase), as in step 1 of module M01023.
Step 2: dTDP-glucose <=> dTDP-4-oxo-6-deoxy-D-glucose. Reaction R06513 (rfbB), as in step 2 of module M01023.
Step 3: Reaction R06424: dTDP-4-oxo-6-deoxy-D-glucose <=> dTDP-3-oxo-6-deoxy-D-glucose [EC 5.3.2.4]. Catalysed by TDP-4-oxo-6-deoxy-alpha-D-glucose-3,4-oxoisomerase (tyl1a, K19853); TDP-4-oxo-6-deoxy-alpha-D-glucose-3,4-oxoisomerase (qdtA, K24249).
Step 4: dTDP-3-oxo-6-deoxy-D-glucose <=> dTDP-3-amino-3,6-dideoxy-D-glucose. Reaction R06423: dTDP-3-oxo-6-deoxy-D-glucose + L-Glutamate <=> dTDP-3-amino-3,6-dideoxy-D-glucose + 2-Oxoglutarate [EC 2.6.1.89]. Catalysed by dTDP-3-amino-3,6-dideoxy-alpha-D-glucopyranose transaminase (tylB, K19854); dTDP-3-amino-3,6-dideoxy-alpha-D-glucopyranose transaminase (qdtB, K24250).
Step 5: dTDP-3-amino-3,6-dideoxy-D-glucose <=> dTDP-3-acetamido-3,6-dideoxy-alpha-D-glucose. Reaction R12549: Acetyl-CoA + dTDP-3-amino-3,6-dideoxy-D-glucose <=> CoA + dTDP-3-acetamido-3,6-dideoxy-alpha-D-glucose [EC 2.3.1.-]. Catalysed by dTDP-D-Quip3N acetylase (qdtC, K24251).

Okenone biosynthesis, bacteria, lycopene => okenone (module M01043):
Step 1: Reaction R05341: Lycopene <=> gamma-Carotene [EC 5.5.1.19]. Catalysed by lycopene beta-cyclase (lcyB, crtL1, K06443); lycopene cyclase CruA (cruA, K14605); lycopene cyclase CruP (cruP, K14606); 15-cis-phytoene synthase / lycopene beta-cyclase (AL2, K17841); lycopene beta-cyclase (crtY, K22502).
Step 2: gamma-Carotene <=> 1'-Hydroxy-gamma-carotene. Reaction R07516: gamma-Carotene + H2O <=> 1'-Hydroxy-gamma-carotene [EC 4.2.1.131]. Catalysed by carotenoid 1,2-hydratase (crtC, K09844).
Step 3: Reaction R12752: 1'-Hydroxy-gamma-carotene <=> 1'-Hydroxy-1',2'-dihydro-beta,psi-caroten-4'-one. Catalysed by 1'-hydroxy-gamma-carotene C-4' ketolase (cruO, K25073).
Step 4: 1'-Hydroxy-1',2'-dihydro-beta,psi-caroten-4'-one <=> Thiothece-474. Reaction R12753: 1'-Hydroxy-1',2'-dihydro-beta,psi-caroten-4'-one + S-Adenosyl-L-methionine <=> Thiothece-474 + S-Adenosyl-L-homocysteine [EC 2.1.1.210]. Catalysed by demethylspheroidene O-methyltransferase (crtF, K09846).
Step 5: Thiothece-474 <=> Okenone. Reaction R07849: Thiothece-474 + 2 Acceptor <=> Okenone + 2 Reduced acceptor [EC 1.3.99.40]. Catalysed by carotenoid chi-ring synthase (crtU, K25074).

C19-Steroid hormone biosynthesis, pregnenolone => testosterone => dihydrotestosterone (module M00976):
Step 1: Pregnenolone <=> 17alpha-Hydroxypregnenolone. Reaction R03783 (CYP17A), as in step 1 of module M00977.
Step 2: 17alpha-Hydroxypregnenolone <=> Dehydroepiandrosterone. Reaction R08517 (CYP17A), as in step 2 of module M00110.
Step 3: Dehydroepiandrosterone <=> Androstenedione. Reaction R01837 (HSD3B), as in step 3 of module M00110.
Step 4: Androstenedione <=> Testosterone. Reaction R01836: Testosterone + NAD+ <=> Androstenedione + NADH + H+ [EC 1.1.1.239, 1.1.1.51]. Catalysed by aldo-keto reductase family 1 member C3 (AKR1C3, K04119); 17beta-estradiol 17-dehydrogenase / 3alpha(17beta)-hydroxysteroid dehydrogenase (NAD+) (HSD17B2, K13368); 17beta-estradiol 17-dehydrogenase / all-trans-retinol dehydrogenase (NAD+) / 3alpha(17beta)-hydroxysteroid dehydrogenase (NAD+) (HSD17B6, K13369); 17beta-estradiol 17-dehydrogenase / 3alpha(17beta)-hydroxysteroid dehydrogenase (NAD+) / 3-oxoacyl-[acyl-carrier protein] reductase alpha subunit (HSD17B8, K13370). Alternatively: Reaction R01838: Testosterone + NADP+ <=> Androstenedione + NADPH + H+ [EC 1.1.1.51, 1.1.1.64]. Catalysed by aldo-keto reductase family 1 member C3 (AKR1C3, K04119); testosterone 17beta-dehydrogenase (NADP+) (HSD17B3, K10207).
Step 5: Testosterone <=> Dihydrotestosterone. Reaction R02497: Dihydrotestosterone + NADP+ <=> Testosterone + NADPH + H+ [EC 1.3.1.22]. Catalysed by 3-oxo-5-alpha-steroid 4-dehydrogenase 1 (SRD5A1, K12343); 3-oxo-5-alpha-steroid 4-dehydrogenase 2 (SRD5A2, K12344); 3-oxo-5-alpha-steroid 4-dehydrogenase 3 / polyprenol reductase (SRD5A3, K12345).

C21-Steroid hormone biosynthesis, progesterone => corticosterone/aldosterone (module M00108):
Step 1: Progesterone <=> 11-Deoxycorticosterone. Reaction R02213: Progesterone + [Reduced NADPH---hemoprotein reductase] + Oxygen <=> 11-Deoxycorticosterone + [Oxidized NADPH---hemoprotein reductase] + H2O [EC 1.14.14.16]. Catalysed by steroid 21-monooxygenase (CYP21A, K00513).
Step 2: 11-Deoxycorticosterone <=> Corticosterone. Reaction R03851: 11-Deoxycorticosterone + 2 Reduced ferredoxin + Oxygen + 2 H+ <=> Corticosterone + 2 Oxidized ferredoxin + H2O [EC 1.14.15.4]. Catalysed by steroid 11beta-monooxygenase (CYP11B1, K00497); steroid 11beta-monooxygenase / corticosterone 18-monooxygenase (CYP11B2, K07433).
Step 3: Corticosterone <=> 18-Hydroxycorticosterone. Reaction R03262: Corticosterone + 2 Reduced adrenal ferredoxin + Oxygen + 2 H+ <=> 18-Hydroxycorticosterone + 2 Oxidized adrenal ferredoxin + H2O [EC 1.14.15.4, 1.14.15.5]. Catalysed by steroid 11beta-monooxygenase / corticosterone 18-monooxygenase (CYP11B2, K07433).
Step 4: 18-Hydroxycorticosterone <=> Aldosterone. Reaction R03263: 18-Hydroxycorticosterone + Reduced adrenal ferredoxin + Oxygen <=> Aldosterone + Oxidized adrenal ferredoxin + 2 H2O [EC 1.14.15.4, 1.14.15.5]. Catalysed by steroid 11beta-monooxygenase / corticosterone 18-monooxygenase (CYP11B2, K07433).

C21-Steroid hormone biosynthesis, progesterone => cortisol/cortisone (module M00109):
Step 1: Progesterone <=> 17alpha-Hydroxyprogesterone. Reaction R02211: Progesterone + [Reduced NADPH---hemoprotein reductase] + Oxygen <=> 17alpha-Hydroxyprogesterone + [Oxidized NADPH---hemoprotein reductase] + H2O [EC 1.14.14.19]. Catalysed by steroid 17alpha-monooxygenase / 17alpha-hydroxyprogesterone deacetylase (CYP17A, K00512).
Step 2: 17alpha-Hydroxyprogesterone <=> 11-Deoxycortisol. Reaction R03326: 17alpha-Hydroxyprogesterone + [Reduced NADPH---hemoprotein reductase] + Oxygen <=> 11-Deoxycortisol + [Oxidized NADPH---hemoprotein reductase] + H2O [EC 1.14.14.16]. Catalysed by steroid 21-monooxygenase (CYP21A, K00513).
Step 3: 11-Deoxycortisol <=> Cortisol. Reaction R02843: 11-Deoxycortisol + 2 Reduced ferredoxin + Oxygen + 2 H+ <=> Cortisol + 2 Oxidized ferredoxin + H2O [EC 1.14.15.4]. Catalysed by steroid 11beta-monooxygenase (CYP11B1, K00497); steroid 11beta-monooxygenase / corticosterone 18-monooxygenase (CYP11B2, K07433).
Step 4: Cortisol <=> Cortisone. Reaction R02834: Cortisol + NAD+ <=> Cortisone + NADH + H+ [EC 1.1.1.-]. Catalysed by corticosteroid 11-beta-dehydrogenase isozyme 2 (HSD11B2, K00071). Alternatively: Reaction R02836: Cortisol + NADP+ <=> Cortisone + NADPH + H+ [EC 1.1.1.146]. Catalysed by corticosteroid 11-beta-dehydrogenase isozyme 1 (HSD11B1, K15680).

Thyroid hormone biosynthesis, tyrosine => triiodothyronine/thyroxine (module M00043):
Step 1: L-Tyrosine <=> 3-Iodo-L-tyrosine. Reaction R03539: Hydroiodic acid + 3-Iodo-L-tyrosine <=> Iodine + L-Tyrosine [EC 1.11.1.8]. Catalysed by thyroid peroxidase (TPO, K00431).
Step 2: 3-Iodo-L-tyrosine <=> 3,5-Diiodo-L-tyrosine. Reaction R03973: Hydroiodic acid + 3,5-Diiodo-L-tyrosine <=> 3-Iodo-L-tyrosine + Iodine [EC 1.11.1.8]. Catalysed by thyroid peroxidase (TPO, K00431).
Step 3: 3,5-Diiodo-L-tyrosine <=> Triiodothyronine. Reaction R03953: 3-Iodo-L-tyrosine + 3,5-Diiodo-L-tyrosine + Hydrogen peroxide <=> Triiodothyronine + Dehydroalanine + 2 H2O [EC 1.11.1.8]. Catalysed by thyroid peroxidase (TPO, K00431).
Step 4: From the product of step 2: 3,5-Diiodo-L-tyrosine <=> Thyroxine. Reaction R03208: 2 3,5-Diiodo-L-tyrosine + Hydrogen peroxide <=> Thyroxine + Dehydroalanine + 2 H2O [EC 1.11.1.8]. Catalysed by thyroid peroxidase (TPO, K00431).

Methionine degradation (module M00035):
Step 1: L-Methionine <=> S-Adenosyl-L-methionine. Reaction R00177 (metK), as in step 1 of module M00034.
